MNXR205430: reaction in the MetaNetX namespace

Reaction: (S)-carnitine [side 1] + (11Z,14Z,17Z)-Icosa-11,14,17-trienoylcarnitine [side 2] = (S)-carnitine [side 2] + (11Z,14Z,17Z)-Icosa-11,14,17-trienoylcarnitine [side 1]
Mass and charge balanced. Transport between compartments.

The same reaction in each source database:
- VMH HMR_2734: L-Carnitine [mitochondrion] + 11Z,14Z,17Z-Eicosatrienoylcarnitine [cytosol] => L-Carnitine [cytosol] + 11Z,14Z,17Z-Eicosatrienoylcarnitine [mitochondrion]
- VMH HMR_2871: L-Carnitine [endoplasmic reticulum] + 11Z,14Z,17Z-Eicosatrienoylcarnitine [cytosol] => L-Carnitine [cytosol] + 11Z,14Z,17Z-Eicosatrienoylcarnitine [endoplasmic reticulum]
